# UDP-L-rhamnose:flavanone-7-O-glucoside 2''-O-beta-L-rhamnosyltransferase
KEGG reaction R07337

Equation
UDP-L-rhamnose + Flavanone 7-O-beta-D-glucoside <=> UDP + Flavanone 7-O-[alpha-L-rhamnosyl-(1->2)-beta-D-glucoside]

Compounds
  UDP (C00015, C9H14N2O12P2)
  UDP-L-rhamnose (C02199, C15H24N2O16P2)
  Flavanone 7-O-beta-D-glucoside (C04007, C21H22O8)
  Flavanone 7-O-[alpha-L-rhamnosyl-(1->2)-beta-D-glucoside] (C15579, C27H32O12)

Substrate-product pairs
  UDP / UDP-L-rhamnose (RC00005)
  Flavanone 7-O-beta-D-glucoside / Flavanone 7-O-[alpha-L-rhamnosyl-(1->2)-beta-D-glucoside] (RC00049)

Enzymes
  flavanone 7-O-glucoside 2''-O-beta-L-rhamnosyltransferase (EC 2.4.1.236)

Cross-references
  RHEA: 15476
